Organism: Chromobacterium violaceum ATCC 12472
Source: RegPrecise 3
Regulator type: Transcription factor
Regulation mode: repressor
Size: 7 genes in 3 operons
Method: comparative genomics reconstruction; positions are relative to the first gene's start codon

Regulated operons:
Operon nrdJa
  Sites: ACACAACAACTTGCGT at -121 (score 4.6); TAACAACATATAGTGT at -88 (score 5.3)
  nrdJa (CV1446): Ribonucleotide reductase of class II (coenzyme B12-dependent) (EC 1.17.4.1)
Operon nrdD-nrdG
  Site: GCACAATATATTGATC at -162 (score 4.5)
  nrdD (CV2412): Ribonucleotide reductase of class III (anaerobic), large subunit (EC 1.17.4.2)
  nrdG (CV2413): Ribonucleotide reductase of class III (anaerobic), activating protein (EC 1.97.1.4)
Operon nrdA-CV2286-CV2285-nrdB
  Sites: CTACAACATCTAGTGC at -283 (score 5.2); ACGGTATATATTGTGT at -50 (score 4.5)
  nrdA (CV2287): Ribonucleotide reductase of class Ia (aerobic), alpha subunit (EC 1.17.4.1)
  CV2286: hypothetical protein
  CV2285: hypothetical protein
  nrdB (CV2284): Ribonucleotide reductase of class Ia (aerobic), beta subunit (EC 1.17.4.1)

Regulon: NrdR regulon
Biological process: Deoxyribonucleotide biosynthesis
Effector: Deoxyribonucleotides
Regulator family: NrdR
Regulator locus tag: CV1287
Regulog: NrdR - Various betaproteobacteria
